Relations of Homo sapiens THRB-IT1 in Comparative Toxicogenomics Database, through Pathway Commons

THRB-IT1 is affected by sodium arsenite [PMID 34032870]; valproic acid [PMID 26272509].